MNXR163522: ATP:5-fluorouridine-monophosphate phosphotransferase

Reaction: 3 H(+) + ATP + 5-fluorouridine 5'-phosphate = ADP + 5-Fluorouridine diphosphate
Mass and charge balanced.
EC numbers: 2.7.4.14 (UMP/CMP kinase)

The same reaction in each source database:
- KEGG R11891 (ATP:5-fluorouridine-monophosphate phosphotransferase): ATP + 5-Fluorouridine monophosphate <=> ADP + 5-Fluorouridine diphosphate
